References for The Endoplasmic Reticulum Retrieval Protein1 (Putative Heavy Metal Transporter) (Rer1) Family (TC 9.B.82)
============================================================

Annaert, W. and C. Kaether. (2020). Bring it back, bring it back, don''t take it away from me - the sorting receptor RER1. J Cell Sci 133:.
Kaether, C., J. Scheuermann, M. Fassler, S. Zilow, K. Shirotani, C. Valkova, B. Novak, S. Kacmar, H. Steiner, and C. Haass. (2007). Endoplasmic reticulum retention of the γ-secretase complex component Pen2 by Rer1. EMBO Rep 8: 743-748.
Techau, M.E., J. Valdez-Taubas, J.F. Popoff, R. Francis, M. Seaman, and J.M. Blackwell. (2007). Evolution of differences in transport function in slc11a family members. J. Biol. Chem. 282: 35646-35656.